Rps16: innate immunity interactions
Curated in InnateDB. Organism: Mus musculus.

Eed interacts with Rps16 (physical association). coimmunoprecipitation, stem cell, embryo, PMID 24457600; affinity chromatography technology, PMID 24457600